MACROH2A2 (H2A histone family, member Y2)
Signalling relations curated in SPIKE. Organism: Homo sapiens.

- Member of: H2A (family)